Organism: Homo sapiens

Regulation collected from pathway and interaction resources:
- CAV1 (Caveolin-1) inhibits [this gene product] [SIGNOR; PMID 26690923]
- NEDD4L (E3 ubiquitin-protein ligase NEDD4-like) inhibits [this gene product] [SIGNOR; PMID 28151476]
- NHLRC1 (E3 ubiquitin-protein ligase NHLRC1) activates [this gene product] [SIGNOR; PMID 33368637]
- Signalling regulators without a cited paper, each activates [this gene product]: CASP3, PIKFYVE [Wang]
- Signalling regulators without a cited paper, each inhibits [this gene product]: MTDH [Wang]; SOD1 [SPIKE]
- NFKB1 complex induces transcription of [this gene product] [ExTRI, NTNU.Curated; PMID 10727511, 15660126, 16573655, 18326497, 21697367, 21792905, 22645130, 23955341]
- NFKB1+NFKB2 complex induces transcription of [this gene product] [ExTRI, NTNU.Curated; PMID 10727511, 15660126, 16573655, 18326497, 21697367, 21792905, 22645130, 23955341]
- NFKB1+REL complex induces transcription of [this gene product] [ExTRI, NTNU.Curated; PMID 10727511, 15660126, 16573655, 18326497, 21697367, 21792905, 22645130, 23955341]
- NFKB1+RELA complex induces transcription of [this gene product] [ExTRI, NTNU.Curated; PMID 10727511, 15660126, 16573655, 18326497, 21697367, 21792905, 22645130, 23955341]
- NFKB1+RELB complex induces transcription of [this gene product] [ExTRI, NTNU.Curated; PMID 10727511, 15660126, 16573655, 18326497, 21697367, 21792905, 22645130, 23955341]
- NFKB2 complex induces transcription of [this gene product] [ExTRI, NTNU.Curated; PMID 10727511, 15660126, 16573655, 18326497, 21697367, 21792905, 22645130, 23955341]
- NFKB2+REL complex induces transcription of [this gene product] [ExTRI, NTNU.Curated; PMID 10727511, 15660126, 16573655, 18326497, 21697367, 21792905, 22645130, 23955341]
- NFKB2+RELA complex induces transcription of [this gene product] [ExTRI, NTNU.Curated; PMID 10727511, 15660126, 16573655, 18326497, 21697367, 21792905, 22645130, 23955341]
- NFKB2+RELB complex induces transcription of [this gene product] [ExTRI, NTNU.Curated; PMID 10727511, 15660126, 16573655, 18326497, 21697367, 21792905, 22645130, 23955341]
- REL complex induces transcription of [this gene product] [ExTRI, NTNU.Curated; PMID 10727511, 15660126, 16573655, 18326497, 21697367, 21792905, 22645130, 23955341]
- RELA complex induces transcription of [this gene product] [ExTRI, NTNU.Curated; PMID 10727511, 15660126, 16573655, 18326497, 21697367, 21792905, 22645130, 23955341]
- RELA+RELB complex induces transcription of [this gene product] [ExTRI, NTNU.Curated; PMID 10727511, 15660126, 16573655, 18326497, 21697367, 21792905, 22645130, 23955341]
- RELB complex induces transcription of [this gene product] [ExTRI, NTNU.Curated; PMID 10727511, 15660126, 16573655, 18326497, 21697367, 21792905, 22645130, 23955341]
- REL+RELA complex induces transcription of [this gene product] [ExTRI, NTNU.Curated; PMID 10727511, 15660126, 16573655, 18326497, 21697367, 21792905, 22645130, 23955341]
- REL+RELB complex induces transcription of [this gene product] [ExTRI, NTNU.Curated; PMID 10727511, 15660126, 16573655, 18326497, 21697367, 21792905, 22645130, 23955341]
- RELA (Transcription factor p65) induces transcription of [this gene product] [ExTRI, NTNU.Curated; PMID 15660126, 22645130, 23955341]
- MYCN (N-myc proto-oncogene protein) represses transcription of [this gene product] [ExTRI, HTRI, HTRIdb, NTNU.Curated, DoRothEA confidence D; PMID 15660126, 16093321]
- NFKB1 (Nuclear factor NF-kappa-B p105 subunit) induces transcription of [this gene product] [ExTRI, NTNU.Curated; PMID 22645130, 23955341]
- YY1 (Transcriptional repressor protein YY1) represses transcription of [this gene product] [ExTRI, NTNU.Curated; PMID 21852380, 24469401]
- AR (Androgen receptor) regulates transcription of [this gene product] [HTRIdb; PMID 20610535]
- CREB1 (Cyclic AMP-responsive element-binding protein 1) induces transcription of [this gene product] [ExTRI, NTNU.Curated; PMID 22645130]
- CREBBP (Histone lysine acetyltransferase CREBBP) induces transcription of [this gene product] [NTNU.Curated; PMID 21852380]
- HIF1A (Hypoxia-inducible factor 1-alpha) regulates transcription of [this gene product] [HTRIdb; PMID 19828020]
- PAX6 (Paired box protein Pax-6) induces transcription of [this gene product] [Pavlidis2021; PMID 26485579]
- PPARG (Peroxisome proliferator-activated receptor gamma) induces transcription of [this gene product] [ExTRI, NTNU.Curated; PMID 17213861]
- Ntab acts on [this gene product] [ncRDeathDB; PMID 21110225]
- Binding partners, no direction known: AJUBA [HPRD, Lit-BM-17; PMID 11860269]; GRB2 [SPIKE; PMID 20936779]; [this gene product] [HINT, HPRD; PMID 35680945, 15483603]

Intercellular roles and location: cell surface, cell surface ligand, extracellular, intracellular, peripheral, plasma membrane, receptor, transmembrane, transporter

Target: SLC1A2
Identifier: P43004
Protein name: Excitatory amino acid transporter 2